Pathway figure: De novo biosynthesis of C-arabinosylated flavones by utilization of indica rice C-glycosyltransferases
Paper: De novo biosynthesis of C-arabinosylated flavones by utilization of indica rice C-glycosyltransferases. Zhuo Chen, et al. Bioresour Bioprocess. 2021;8(1):49. PMC8196924, F2

Caption: A proposed biosynthetic network of C-glycosylated apigenin in rice. a UDP-arabinose (Ara) is generated from glucose-1-phosphate (Glc-1-P) via UDP-glucose (Glc) and UDP-xylose (Xyl). Grey arrows represent the native metabolism in E. coli, while the bold red arrows represent an introduced heterologous UDP-Ara pathway. Glc-6-P glucose-6-phosphate, Gal galactose, GlcA glucuronate, UGPase UDP-glucose pyrophosphorylase, Uge UDP-glucose 4-epimerase, Ugd UDP-glucose 6-dehydrogenase, Uxs UDP-xylose synthase/UDP-glucuronic acid decarboxylase, Uxe UDP-xylose 4-epimerase. b A proposed C-glycosylated apigenin pathway starting from naringenin (Nar). Purple arrows represent 2-hydroxylation by flavanone 2-hydroxylases (F2H) and equilibrium of ring-open/closed 2-hydroxynaringenin (2-OHNar). Black arrows indicate two-step glycosylation reactions in (iso)schaftoside biosynthesis (Sch). Glycosylation reactions forming apigenin 6,8-di-C-arabinoside (Api-di-C-Ara) are indicated in sky blue arrows. After the formation of C-glycosylated intermediates, dehydration reactions (green arrows) occur spontaneously in acidic solvent or by dehydratases (DH), producing a mixture of 6-C- or 8-C-isomers. Api apigenin, 2OHNar 2-hydroxylnaringenin, Vit vitexin, Isovit isovitexin
